Module: CAM (Crassulacean acid metabolism), light
KEGG module M00169
Class: Pathway modules > Energy metabolism > Carbon fixation

Reaction steps:
(1) (S)-Malate => Pyruvate + CO2. (S)-Malate + NADP+ <=> Pyruvate + CO2 + NADPH + H+ (R00216, EC 1.1.1.40); catalysed by malate dehydrogenase (oxaloacetate-decarboxylating)(NADP+) (maeB, K00029). Genes: human ME3, ME1; Arabidopsis NADP-ME4, NADP-ME1, NADP-ME2, NADP-ME3; E. coli maeB.
(2) Pyruvate => Phosphoenolpyruvate. ATP + Pyruvate + Orthophosphate <=> AMP + Phosphoenolpyruvate + Diphosphate (R00206, EC 2.7.9.1); catalysed by pyruvate, orthophosphate dikinase (ppdK, K01006). Genes: Arabidopsis PPDK.

Required orthologs, block by block:
(1) malate dehydrogenase (oxaloacetate-decarboxylating)(NADP+) (maeB, K00029)
(2) pyruvate, orthophosphate dikinase (ppdK, K01006)

Logical definition:
K00029 K01006

Organisms with the complete set:
  1613 genomes: Bacteria 1436, Plants 170, Protists 5, Animals 2
  Including Arabidopsis thaliana (thale cress)

Pathways:
  Pyruvate metabolism (map00620)
  Carbon fixation in photosynthetic organisms (map00710)
  Metabolic pathways (map01100)
  Microbial metabolism in diverse environments (map01120)
  Carbon metabolism (map01200)
